C1c-C4a:O1a-*:C8y+O1a-C8y+O4a
KEGG reaction class RC03289 (atom-type changes at the reaction centre, the different atoms and the matched atoms)

Substrate-product pairs:
* 5-Formyl-2-furoate / 5-(Dihydroxymethyl)furan-2-carboxylate
* 7-(Dihydroxymethyl)bacteriochlorophyllide c / Bacteriochlorophyllide e
* Furan-2,5-dicarbaldehyde / 5-(Dihydroxymethyl)furan-2-carbaldehyde

Reactions:
* Furan-2,5-dicarbaldehyde + H2O <=> 5-(Dihydroxymethyl)furan-2-carbaldehyde (R10854)
* 5-Formyl-2-furoate + H2O <=> 5-(Dihydroxymethyl)furan-2-carboxylate (R10856)
* 7-(Dihydroxymethyl)bacteriochlorophyllide c <=> Bacteriochlorophyllide e + H2O (R11709)
